# hsa-miR-3691-5p

Organism: Homo sapiens
Source: DIANA-TarBase

Experimentally supported targets (29):
ATL3 ATXN1L BLNK CASC3 CD300A CFAP298 CHD8 CLDND1 ETS1 FADS1 FHIP2A HECW1 INO80D KAT6A LETM1 MGA MYC NHLRC2 NUP155 PHAF1 REEP3 RORA SEC24C SKAP2 TET3
TMEM140 ZFP36 ZNF146 ZNF460
